pth-ychF
Escherichia coli K-12 MG1655, RegulonDB 14.5

Location: 1256721-1258513, reverse strand
Promoter sequences: the transcription start is the capital letter

Genes in order:
1. pth (b1204): peptidyl-tRNA hydrolase
2. ychF (b1203): redox-responsive ATPase YchF

Transcription units:
- pth, ychF, from promoter pthp (sigma70), start -29 from pth, sequence tatctgcatttgatacgcagttttttgtcaagcggggccgcaaccagtaaactacgcgccAgttatgtacacactcaggac; repressed by ppGpp. Strong evidence, PMID 12427937.
- ychF, from promoter ychFp (sigma70), start -70 from ychF, sequence ttaaagcgcaataagtcgttgtctgcggcatttttgccgagtgccgtgtataataggcaaAgttatttccatttctgcaat; repressed by OxyR. Strong evidence, PMID 12427937, 23139412.
